VEGF-A/VEGFR2 axis drives HB pathogenesis via angiogenesis stimulation
Insights into the mechanisms of angiogenesis in hepatoblastoma. Meng Kong, et al. Front Cell Dev Biol. 2025;13(NA). PMC12116456, F3

The VEGF-A/VEGFR2 axis drives HB pathogenesis via angiogenesis stimulation. Upon activation of the VEGFR2 receptor in vascular endothelial cells, VEGF-A triggers multiple downstream signaling pathways that promote angiogenesis, including gene expression, cell proliferation, migration, and survival. These pathways include the following: (1) Ras/Raf/MEK/ERK pathway: Activation of VEGFR2 initiates the Ras/Raf/MEK/ERK signaling cascade, which promotes endothelial cell proliferation and enhances angiogenesis. (2) PI3K/Akt/mTOR pathway: VEGFR2 activation leads to the activation of the PI3K/Akt/mTOR pathway, promoting cell survival and proliferation, thereby facilitating vascular formation. (3) JAK/STAT pathway: Additionally, VEGFR2 activates the JAK/STAT signaling pathway, which promotes endothelial cell proliferation and migration, further enhancing angiogenesis and facilitating tumor metastasis. (4) p38/MAPK/HSP27 pathway: VEGFR2 also activates the p38/MAPK/HSP27 signaling pathway, influencing intracellular actin reorganization and directly promoting angiogenesis. While these signaling pathways perform distinct biological functions, they exhibit synergistic effects that collectively enhance the development of tumor-associated neovascularization, ultimately driving the growth and malignant progression of HB

Candidate Homo sapiens genes, from OCR of the figure and alias matching: VEGFA, SRC, MTOR
